agarose degradation locus of Wenyingzhuangia fucanilytica strain CZ1127 (PUL0607)
============================================================

Experimentally studied polysaccharide utilization locus (dbCAN-PUL).
Substrate: agarose
Direction: degradation
Organism: Wenyingzhuangia fucanilytica strain CZ1127
Genome: NZ_CP014224.1, 1677698-1717015
Loci: AXE80_RS06895-AXE80_RS07005 (AXE80_06880-AXE80_06990)
Evidence: enzyme activity assay, clone and expression, liquid chromatography and mass spectrometry
PMID: 32520542
CAZyme families: GH105|GH154,GH117,GH141,GH16_11,GH16_14,GH2,GH29
Paper: Characterization of a Novel Porphyranase Accommodating Methyl-galactoses at Its Subsites. 32520542, J Agric Food Chem. 2020 Jul 1;68(26):7032-7039. doi: 10.1021/acs.jafc.0c02404. Epub 2020 Jun 22.

Porphyran is the major polysaccharide of laver and mainly composed of 3-linked beta-d-galactopyranose (G) and 4-linked alpha-l-galactopyranose-6-sulfate (L6S) units. Structural heterogeneity of porphyran highly originates from the natural methylation on the O-6 position of G units (GMe). Here, a GH16 porphyranase Por16C_Wf was cloned from a porphyran-related polysaccharide utilization locus of Wenyingzhuangia fucanilytica and expressed in Escherichia coli. It hydrolyzed porphyran in a random endo-acting manner. Using a glycomics strategy combining liquid chromatography-mass spectrometry and glycoinformatics, the subsite specificity was clarified. Por16C_Wf accommodated both G and GMe at subsites -1 and +2. This is the first report on the sequence of porphyranases hydrolyzing consecutive methyl-porphyranobiose moieties, which shed light on the diversity in subsite specificity of porphyranases. Por16C_Wf was the first characterized enzyme in subfamily 14 of the GH16 family. The defined and novel activity of Por16C_Wf implied that it could serve as a favorable tool in the full degradation and structural investigation of porphyran.

Genes in order:

AXE80_RS06895, 1-3228 (-): CAZyme, GH2
AXE80_RS06900, 3546-5690 (-): CAZyme, GH141
AXE80_RS14265, 5809-8859 (-): CAZyme, GH105 + GH154
AXE80_RS06910, 9107-9877 (-): T9SS type A sorting domain-containing protein
AXE80_RS06915, 10086-11663 (-): hypothetical protein
AXE80_RS06920, 11718-13577 (-): signal transduction protein, TPR_2
AXE80_RS06925, 13634-16762 (-): transporter, TC 1.B.14.6.1
AXE80_RS06930, 17333-19027 (+): sulfatase
AXE80_RS06935, 19108-20634 (+): arylsulfatase
AXE80_RS06940, 20975-22156 (+): CAZyme, GH16_11
AXE80_RS06945, 22300-23550 (-): CAZyme, GH117
AXE80_RS06950, 23562-24452 (-): CAZyme, GH16_11
AXE80_RS06955, 24476-25348 (-): CAZyme, GH16_14
AXE80_RS06965, 25892-27424 (+): CAZyme, GH29
AXE80_RS06970, 27439-28449 (+): zinc-binding alcohol dehydrogenase family protein
AXE80_RS06975, 28459-30111 (+): altronate dehydratase
AXE80_RS06980, 30126-31577 (+): tagaturonate reductase
AXE80_RS06985, 31587-32414 (+): amidohydrolase family protein
AXE80_RS06990, 32426-33217 (+): SDR family oxidoreductase
AXE80_RS06995 (fucP), 33305-34639 (+): transporter, TC 2.A.1.7.1
AXE80_RS07000, 34640-34981 (+): L-rhamnose mutarotase
AXE80_RS07005, 35098-39318 (-): transcription factor, HTH_AraC,HTH_AraC,DBD-SUPERFAMILY + 0035607,DBD-SUPERFAMILY + 0035607